Cell Junctions;Vesicles
Organism: Homo sapiens
Source: HPA subcellular, additional location

Members (4):
MAPK15, PTPRB, RAD51C, SCN8A